Curated chemical-gene interactions, Comparative Toxicogenomics Database
Organism: Rattus norvegicus

Interactions in context:
- the compound inhibits the reaction [Hydrogen Peroxide results in decreased expression of ATP6 mRNA] (PMID 30104959)
- the compound inhibits the reaction [Hydrogen Peroxide affects the localization of BAX protein] (PMID 30104959)
- the compound inhibits the reaction [Hydrogen Peroxide results in decreased expression of BCL2 protein] (PMID 30104959)
- the compound inhibits the reaction [Hydrogen Peroxide results in decreased expression of COX1 mRNA] (PMID 30104959)
- the compound inhibits the reaction [Hydrogen Peroxide results in decreased expression of CYTB mRNA] (PMID 30104959)
- the compound inhibits the reaction [Hydrogen Peroxide results in decreased expression of ESRRA protein] (PMID 30104959)
- the compound inhibits the reaction [Hydrogen Peroxide results in decreased expression of FOXO3 protein] (PMID 30104959)
- the compound inhibits the reaction [Hydrogen Peroxide results in decreased expression of GPX1 protein] (PMID 30104959)
- the compound inhibits the reaction [Hydrogen Peroxide results in decreased expression of HMOX1 protein] (PMID 30104959)
- the compound inhibits the reaction [Hydrogen Peroxide results in decreased activity of IDH2 protein] (PMID 30104959)
- the compound inhibits the reaction [Hydrogen Peroxide results in decreased expression of IDH2 protein] (PMID 30104959)
- the compound inhibits the reaction [Hydrogen Peroxide results in increased expression of KEAP1 protein] (PMID 30104959)
- the compound inhibits the reaction [Hydrogen Peroxide results in decreased expression of ND2 mRNA] (PMID 30104959)
- the compound inhibits the reaction [Hydrogen Peroxide results in decreased expression of ND5 mRNA] (PMID 30104959)
- the compound promotes the reaction [Hydrogen Peroxide affects the localization of NFE2L2 protein] (PMID 30104959)
- the compound inhibits the reaction [Hydrogen Peroxide results in decreased expression of NQO1 protein] (PMID 30104959)
- the compound inhibits the reaction [Hydrogen Peroxide results in decreased expression of PPARGC1A protein] (PMID 30104959)
- the compound inhibits the reaction [Hydrogen Peroxide results in decreased expression of SIRT3 mRNA] (PMID 30104959)
- the compound inhibits the reaction [Hydrogen Peroxide results in decreased expression of SIRT3 protein] (PMID 30104959)
- the compound inhibits the reaction [Hydrogen Peroxide results in decreased activity of SOD2 protein] (PMID 30104959)
- the compound inhibits the reaction [Hydrogen Peroxide results in increased acetylation of SOD2 protein] (PMID 30104959)
- the compound inhibits the reaction [Hydrogen Peroxide results in increased expression of UCP2 protein] (PMID 30104959)

Effects on cell and tissue processes:
- the compound inhibits the reaction [Hydrogen Peroxide results in increased apoptotic process], in PC12 Cells (PMID 30104959)
- dorsomorphin inhibits the reaction [the compound inhibits the reaction [Hydrogen Peroxide results in decreased cellular metabolic process]], in PC12 Cells (PMID 30104959)
- NFE2L2 protein affects the reaction [the compound inhibits the reaction [Hydrogen Peroxide results in decreased cellular metabolic process]], in PC12 Cells (PMID 30104959)
- the compound inhibits the reaction [Hydrogen Peroxide results in decreased cellular metabolic process], in PC12 Cells (PMID 30104959)
- the compound inhibits the reaction [Hydrogen Peroxide results in increased cysteine-type endopeptidase activity], in PC12 Cells (PMID 30104959)
- the compound inhibits the reaction [Hydrogen Peroxide results in decreased glutathione peroxidase activity], in PC12 Cells (PMID 30104959)
- the compound inhibits the reaction [[Hydrogen Peroxide affects lipid catabolic process] which results in increased abundance of Malondialdehyde], in PC12 Cells (PMID 30104959)
- the compound inhibits the reaction [Hydrogen Peroxide results in decreased NADH dehydrogenase (ubiquinone) activity], in PC12 Cells, Mitochondria (PMID 30104959)
- the compound inhibits the reaction [Hydrogen Peroxide affects NAD metabolic process], in PC12 Cells, Mitochondria (PMID 30104959)
- the compound inhibits the reaction [[Hydrogen Peroxide affects reactive oxygen species metabolic process] which results in increased abundance of Reactive Oxygen Species], in PC12 Cells, Mitochondria (PMID 30104959)
- the compound inhibits the reaction [[Hydrogen Peroxide affects reactive oxygen species metabolic process] which results in increased abundance of Reactive Oxygen Species], in PC12 Cells, Intracellular Space (PMID 30104959)
- the compound inhibits the reaction [Hydrogen Peroxide affects regulation of mitochondrial membrane potential], in PC12 Cells, Mitochondria (PMID 30104959)
- the compound inhibits the reaction [[Hydrogen Peroxide affects superoxide anion generation] which results in increased abundance of Superoxides], in PC12 Cells, Mitochondria (PMID 30104959)

Compound: trilobatin (MeSH C000598619)
